# serine 3-dehydrogenase (NADP+)
EC 1.1.1.276
Class: Oxidoreductases > Acting on the CH-OH group of donors > With NAD+ or NADP+ as acceptor
Systematic name: L-serine:NADP+ 3-oxidoreductase
Also called: serine 3-dehydrogenase

Reaction:
- L-serine + NADP+ = 2-aminoacetaldehyde + CO2 + NADPH + H+ (overall reaction)
- (1a) L-serine + NADP+ = 2-aminomalonate semialdehyde + NADPH + H+
- (1b) 2-aminomalonate semialdehyde = 2-aminoacetaldehyde + CO2 (spontaneous)

Reactions in KEGG:
- L-Serine + NADP+ <=> Aminoacetaldehyde + CO2 + NADPH + H+ (R10984)
- L-Serine + NADP+ <=> 2-Aminomalonate semialdehyde + NADPH + H+ (R06126)
- 2-Aminomalonate semialdehyde <=> Aminoacetaldehyde + CO2 (R06830)

Substrates:
- L-serine; NADP+; 2-aminomalonate semialdehyde

Products:
- 2-aminoacetaldehyde; CO2; NADPH; H+; 2-aminomalonate semialdehyde

Comment:
- NAD+ cannot replace NADP+ [cf. EC 1.1.1.387, serine 3-dehydrogenase (NAD+)].

Orthologs:
- serine 3-dehydrogenase (NADP+) (sdh, K05886)

History:
- EC 1.1.1.276 created 2003, modified 2015

References:
- Fujisawa H et al. Cloning and sequencing of the serine dehydrogenase gene from Agrobacterium tumefaciens. Biosci Biotechnol Biochem 66:1137-9 (2002) PMID:12092831
- Chowdhury EK et al. A novel NADP(+)-dependent serine dehydrogenase from Agrobacterium tumefaciens. Biosci Biotechnol Biochem 61:152-7 (1997) PMID:9028042
